Tropicamide Drug Metabolism Action Pathway (PW144916)

Organism: Homo sapiens
Category: Drug Action

Compounds and other labels in the diagram:
Tropicamide